BMF: pathway-derived functional interactions
Reactome functional interaction network. Organism: Homo sapiens.

BMF is acted on by [catalysis] MAPK8.
BMF is acted on by [expression control] NFKB1.
BMF is functionally linked, without direction, to [same complex, shared input] BCL2.
BMF is functionally linked, without direction, to [same complex] DYNLL2.